Caption: Integration of soluble sugar dynamics and Glc-6-P regulation. Red and green filled arrows represent, respectively, positive and negative Pearson correlations between directly connected metabolites in a pathway; red and green hatched arrows represent, respectively, positive and negative Pearson correlations between indirectly connected metabolites. Colourless arrows represent metabolic pathways without significant Pearson correlation. For each metabolite, the corresponding cluster (as defined in ) is indicated in brackets. Shaded metabolites correlate to physiological parameters (). The Pearson correlation coefficient (r) for each pair of metabolites is shown. Asterisks indicate significant correlations: *P≤0.05, **P≤0.001, and ***P≤0.0001. (This figure is available in colour at JXB online.)
Paper: Metabolic profiling of Lolium perenne shows functional integration of metabolic responses to diverse subtoxic conditions of chemical stress. Anne-Antonella Serra, et al. J Exp Bot. 2015 Apr;66(7):1801-1816. PMC4669549, F8
Pathway figure: Integration of soluble sugar dynamics and Glc-6-P regulation
